# angiotensin-(1-7)
Type: peptide

Targets:
AT2 receptor [AGTR2] (agonist, selective; pIC50 6.6; human; PMID 21542804)
MAS1 [Mas1] (agonist; pIC50 8.2; mouse; PMID 12829792)
MAS1 [Mas1] (agonist; pKi 7.3; mouse; PMID 21670420)